Gene list: WILSON_NMF_CLUSTER_12
Species: Arabidopsis thaliana
Database: PlantGSEA
Description: Suppressed by stress, active in developmental processes. Clusters defined by non-negative matrix factorization by Wilson et al (to be published)
Collection: other

Genes (75):
- ACD6 (ankyrin repeat family protein)
- ANK (ankyrin)
- AT1G07050 (CCT motif family protein)
- AT1G07440 (NAD(P)-binding Rossmann-fold superfamily protein)
- AT1G15260 (LOW protein: ATP-dependent RNA helicase-like protein)
- AT1G19960 (transcription factor)
- AT1G23205 (Plant invertase/pectin methylesterase inhibitor superfamily protein)
- AT1G49010 (Duplicated homeodomain-like superfamily protein)
- AT1G54820 (Protein kinase superfamily protein)
- AT1G60590 (Pectin lyase-like superfamily protein)
- AT1G68570 (Major facilitator superfamily protein)
- AT1G68600 (aluminum activated malate transporter family protein)
- AT1G72030 (Acyl-CoA N-acyltransferases (NAT) superfamily protein)
- AT1G78020 (senescence-associated family protein, putative (DUF581))
- AT1G78995 (uncharacterized protein)
- AT1G80130 (Tetratricopeptide repeat (TPR)-like superfamily protein)
- AT2G03420 (uncharacterized protein)
- AT2G03550 (alpha/beta-Hydrolases superfamily protein)
- AT2G21210 (SAUR-like auxin-responsive protein family)
- AT2G39920 (HAD superfamily, subfamily IIIB acid phosphatase)
- AT3G01660 (S-adenosyl-L-methionine-dependent methyltransferases superfamily protein)
- AT3G48200 (uncharacterized protein)
- AT4G16146 (cAMP-regulated phosphoprotein 19-related protein)
- AT4G30650 (Low temperature and salt responsive protein family)
- AT4G32340 (Tetratricopeptide repeat (TPR)-like superfamily protein)
- AT5G03350 (Legume lectin family protein)
- AT5G23240 (DNAJ heat shock N-terminal domain-containing protein)
- AT5G38980 (uncharacterized protein)
- AT5G45650 (subtilase family protein)
- AT5G52780 (transmembrane protein, putative (DUF3464))
- AT5G55450 (Bifunctional inhibitor/lipid-transfer protein/seed storage 2S albumin superfamily protein)
- AT5G55620 (uncharacterized protein)
- AT5G59670 (Leucine-rich repeat protein kinase family protein)
- AT5G63180 (Pectin lyase-like superfamily protein)
- ATH1 (homeobox protein ATH1)
- ATSPS4F (Sucrose-phosphate synthase family protein)
- BEE2 (BR enhanced expression 2)
- CNGC4 (cyclic nucleotide-gated cation channel 4)
- COR15A (cold-regulated 15a)
- COR15B (cold regulated 15b)
- CORI3 (Tyrosine transaminase family protein)
- CRR42 (DUF3148 family protein)
- CRR7 (chlororespiratory reduction 7)
- CYP706A5 (cytochrome P450, family 706, subfamily A, polypeptide 5)
- CYP83A1 (cytochrome P450, family 83, subfamily A, polypeptide 1)
- DBE1 (debranching enzyme 1)
- ELF4 (EARLY FLOWERING-like protein (DUF1313))
- FMO GS-OX3 (flavin-monooxygenase glucosinolate S-oxygenase 3)
- GER3 (germin 3)
- HBP1 (SOUL heme-binding family protein)
- HPL1 (hydroperoxide lyase 1)
- HYR1 (UDP-Glycosyltransferase superfamily protein)
- JMJD5 (2-oxoglutarate (2OG) and Fe(II)-dependent oxygenase superfamily protein)
- KT2/3 (potassium transport 2/3)
- LTP (lipid transfer protein)
- LTP3 (lipid transfer protein 3)
- LURP1 (LURP-one-like protein (DUF567))
- MES10 (methylesterase)
- MLP423 (MLP-like protein 423)
- MYB28 (myb domain protein 28)
- OEP16-1 (outer plastid envelope protein 16-1)
- OEP6 (outer envelope membrane protein)
- PEX11B (peroxin 11B)
- PHS2 (alpha-glucan phosphorylase 2)
- RR16 (response regulator 16)
- RVE2 (Homeodomain-like superfamily protein)
- SEX4 (dual specificity protein phosphatase (DsPTP1) family protein)
- SIG4 (sigma factor 4)
- SSL4 (strictosidine synthase-like 4)
- STOMAGEN (stomagen)
- TBL26 (TRICHOME BIREFRINGENCE-LIKE 26)
- THIC (thiaminC)
- UGT78D1 (UDP-glucosyl transferase 78D1)
- UMAMIT47 (nodulin MtN21 /EamA-like transporter family protein)
- XTH31 (xyloglucan endo-transglycosylase-related 8)
